SynGO synapse annotation of Senp7
Organism: Mus musculus
Type: Gene Ontology causal activity model
Rationale: "we stained cultured hippocampal neurons with antibodies directed against SENP7, MAP2, and the synaptic markers drebrin and synaptophysin. We acquired images using both confocal microscopy with a 40× objective (Figure 3A,G) and 3D-SIM microscopy (Figure 3B,C,H,I and Supplemental Figure S3A,B). Similarly to SENP1 and SENP6, we found that SENP7 is both a nuclear and cytoplasmic protein. Outside the nucleus, it partially colocalizes with synaptic markers, as indicated by Mander's and Pearson's correlation coefficients (Figure 3D-F,J-L).". Experimental description: M&M: "Primary hippocampal neurons were prepared as previously described by Colnaghi et al., 2019 [36]. Briefly, the dissected hippocampi were obtained from two-day-old CD1 mice." antibodies: SENP1 (C-12, Santa Cruz, sc-271360) SENP6 (79-M, Santa Cruz, sc-100585) SENP7 (E-8, Santa Cruz, sc-373821) microtubule-associated protein 2 (Map2) (Abcam, AB5392) synaptophysin (Synaptic System, GmbH101002) drebrin (Vinci-Biochem, BSR-M05530)

Annotated activities:
1. activity of Senp7 [cell-based assay, immunodetection assay, super-resolution microscopy: PMID 33113832]
   occurs in: postsynaptic cytosol (part of hippocampal formation) [PMID 33113832]

Gene products: Senp7